EC 2.1.1.235: dTDP-3-amino-3,6-dideoxy-alpha-D-glucopyranose N,N-dimethyltransferase (BRENDA)
Reaction: 2 S-adenosyl-L-methionine + dTDP-3-amino-3,6-dideoxy-alpha-D-glucopyranose = 2 S-adenosyl-L-homocysteine + dTDP-3-dimethylamino-3,6-dideoxy-alpha-D-glucopyranose
Class: Transferases > Transferring one-carbon groups > Methyltransferases
Synonyms: TylM1
BRENDA pathways: macrolide antibiotic biosynthesis
KEGG pathways: Biosynthesis of secondary metabolites; Polyketide sugar unit biosynthesis
MetaCyc pathways: dTDP-D-desosamine biosynthesis; dTDP-alpha-D-mycaminose biosynthesis

Protein in Streptomyces fradiae: tylM1 (P95748) [Chen 2002, Carney 2011, Gandecha 1997, Thoden 2014, Fick 2019]
Natural substrates and products in Streptomyces fradiae: 2 S-adenosyl-L-methionine + dTDP-3-amino-3,6-dideoxy-alpha-D-glucopyranose -> 2 S-adenosyl-L-homocysteine + dTDP-3-dimethylamino-3,6-dideoxy-alpha-D-glucopyranose (the enzyme is involved in the biosynthesis of mycaminose, an essential structural component of the macrolide antibiotic tylosin poduced by Streptomyces fradiae) [Chen 2002]; 2 S-adenosyl-L-methionine + dTDP-3-amino-3,6-dideoxy-alpha-D-glucopyranose -> 2 S-adenosyl-L-homocysteine + dTDP-3-dimethylamino-3,6-dideoxy-alpha-D-glucopyranose (the enzyme is involved in biosynthesis of D-mycaminose. It is synthesized by the Gram-positive bacterium Streptomyces fradiae as a dTDP-linked sugar) [Carney 2011]; 2 S-adenosyl-L-methionine + dTDP-3-amino-3,6-dideoxy-alpha-D-glucopyranose -> 2 S-adenosyl-L-homocysteine + dTDP-3-dimethylamino-3,6-dideoxy-alpha-D-glucopyranose [Thoden 2014, Fick 2019]; the enzyme also catalyzes the methylation of dTDP-3-amino-3,6-dideoxy-alpha-D-galactopyranose, EC 2.1.1.236 [Thoden 2014]
Substrates and products in Streptomyces fradiae: 2 S-adenosyl-L-methionine + dTDP-3-amino-3,4,6-trideoxy-alpha-xylo-hexopyranose -> 2 S-adenosyl-L-homocysteine + dTDP-3-dimethylamino-3,4,6-trideoxy-alpha-xylo-hexopyranose (kcat/KM is about 3fold lower than kcat/Km for the natural substrated TDP-3-amino-3,6-dideoxy-alpha-D-glucopyranose; product: i.e. TDP-alpha-D-desosamine) [Chen 2002]; 2 S-adenosyl-L-methionine + dTDP-3-amino-3,6-dideoxy-alpha-D-glucopyranose -> 2 S-adenosyl-L-homocysteine + dTDP-3-dimethylamino-3,6-dideoxy-alpha-D-glucopyranose (TylM1 has relaxed specificity toward its sugar substrate. The kcat/KM for dTDP-3-amino-4,6-dideoxy-alpha-D-glucopyranose is about 3fold lower than kcat/Km for the natural substrated TDP-3-amino-3,6-dideoxy-alpha-D-glucopyranose) [Chen 2002]; S-adenosyl-L-methionine + dTDP-3-methylamino-3,6-dideoxy-alpha-D-glucopyranose -> S-adenosyl-L-homocysteine + dTDP-3-dimethylamino-3,6-dideoxy-alpha-D-glucopyranose (chemically prepared monomethylated compound is a substrate for TylM1 and could be swiftly converted by TylM1 to the dimethylated product. TylM1 catalyzes an N,N-dimethylation reaction by way of a monomethylated intermediate. Since the monomethylated amino group is intrinsically a better nucleophile than the unsubstituted amino group, the reaction rate of this SN2-type methyl transfer reaction is expected to be higher for the second half reaction than for the first methylation reaction) [Chen 2002]; 2 S-adenosyl-L-methionine + dTDP-3-amino-3,6-dideoxy-alpha-D-glucopyranose -> 2 S-adenosyl-L-homocysteine + dTDP-3-dimethylamino-3,6-dideoxy-alpha-D-glucopyranose [Carney 2011]; 2 S-adenosyl-L-methionine + dTDP-3-amino-3,6-dideoxy-alpha-D-glucopyranose -> 2 S-adenosyl-L-homocysteine + dTDP-3-dimethylamino-3,6-dideoxy-alpha-D-glucopyranose (i.e dTDP-mycaminose, binding pocket structure and binding mechanism, overview; product: analysis of the binding structure of the dTDP-sugar in enzyme TylM1 active site, overview. Only a water molecule is expelled from the active site to accommodate one of the methyl substituents on the C-3' amino group) [Thoden 2014]; modeling of substrate binding [Thoden 2014]
Cofactors in Streptomyces fradiae: S-adenosyl-L-methionine [Chen 2002, Thoden 2014, Fick 2019]
Metals and ions in Streptomyces fradiae: TylM1 is not a Mg2+-dependent methyltransferase [Chen 2002]
KM in Streptomyces fradiae: 0.0468 mM for dTDP-3-methylamino-3,6-dideoxy-alpha-D-glucopyranose (pH 7.5, 24°C) [Chen 2002]; 0.0594 mM for dTDP-3-amino-3,6-dideoxy-alpha-D-glucopyranose (pH 7.5, 24°C) [Chen 2002]; 0.0989 mM for S-adenosyl-L-methionine (pH 7.5, 24°C, cosubstrate: 1.28 mM dTDP-3-amino-3,6-dideoxy-alpha-D-glucopyranose) [Chen 2002]; 0.117 mM for S-adenosyl-L-methionine (pH 7.5, 24°C, cosubstrate: dTDP-3-methylamino-3,6-dideoxy-alpha-D-glucopyranose) [Chen 2002]; 0.1184 mM for dTDP-3-amino-3,6-dideoxy-alpha-D-glucopyranose (pH 7.5, 24°C) [Chen 2002]; 0.045 mM for dTDP-3-amino-3,6-dideoxy-alpha-D-glucopyranose (pH 8.5, 37°C, wild-type enzyme) [Carney 2011]; 0.67 mM for dTDP-3-amino-3,6-dideoxy-alpha-D-glucopyranose (pH 8.5, 37°C, mutant enzyme H123A) [Carney 2011]; 0.93 mM for dTDP-3-amino-3,6-dideoxy-alpha-D-glucopyranose (pH 8.5, 37°C, mutant enzyme H123N) [Carney 2011]; 0.079 mM for dTDP-3-amino-3,6-dideoxy-alpha-D-glucopyranose (pH and temperature not specified in the publication) [Thoden 2014]; kinetic analysis of wild-type enzyme and mutants [Fick 2019]
kcat in Streptomyces fradiae: 0.09 s-1 for S-adenosyl-L-methionine (pH 7.5, 24°C, cosubstrate: 1.28 mM dTDP-3-amino-3,6-dideoxy-alpha-D-glucopyranose) [Chen 2002]; 0.12 s-1 for dTDP-3-amino-3,6-dideoxy-alpha-D-glucopyranose (pH 7.5, 24°C) [Chen 2002]; 0.165 s-1 for dTDP-3-amino-3,6-dideoxy-alpha-D-glucopyranose (pH 7.5, 24°C) [Chen 2002]; 0.54 s-1 for dTDP-3-methylamino-3,6-dideoxy-alpha-D-glucopyranose (pH 7.5, 24°C) [Chen 2002]; 0.86 s-1 for S-adenosyl-L-methionine (pH 7.5, 24°C, cosubstrate: 0.89 mM dTDP-3-methylamino-3,6-dideoxy-alpha-D-glucopyranose) [Chen 2002]; 0.0126 s-1 for dTDP-3-amino-3,6-dideoxy-alpha-D-glucopyranose (pH 8.5, 37°C, mutant enzyme H123N) [Carney 2011]; 0.046 s-1 for dTDP-3-amino-3,6-dideoxy-alpha-D-glucopyranose (pH 8.5, 37°C, mutant enzyme H123A) [Carney 2011]; 0.172 s-1 for dTDP-3-amino-3,6-dideoxy-alpha-D-glucopyranose (pH 8.5, 37°C, wild-type enzyme) [Carney 2011]; 0.75 s-1 for dTDP-3-amino-3,6-dideoxy-alpha-D-glucopyranose (pH and temperature not specified in the publication) [Thoden 2014]
kcat/KM in Streptomyces fradiae: 0.91 mM-1 s-1 for S-adenosyl-L-methionine (pH 7.5, 24°C, cosubstrate: 1.28 mM dTDP-3-amino-3,6-dideoxy-alpha-D-glucopyranose) [Chen 2002]; 1 mM-1 s-1 for dTDP-3-amino-3,6-dideoxy-alpha-D-glucopyranose (pH 7.5, 24°C) [Chen 2002]; 2.78 mM-1 s-1 for dTDP-3-amino-3,6-dideoxy-alpha-D-glucopyranose (pH 7.5, 24°C) [Chen 2002]; 7.35 mM-1 s-1 for S-adenosyl-L-methionine (pH 7.5, 24°C, cosubstrate: dTDP-3-methylamino-3,6-dideoxy-alpha-D-glucopyranose) [Chen 2002]; 11.5 mM-1 s-1 for dTDP-3-methylamino-3,6-dideoxy-alpha-D-glucopyranose (pH 7.5, 24°C) [Chen 2002]; 0.0135 mM-1 s-1 for dTDP-3-amino-3,6-dideoxy-alpha-D-glucopyranose (pH 8.5, 37°C, mutant enzyme H123N) [Carney 2011]; 0.069 mM-1 s-1 for dTDP-3-amino-3,6-dideoxy-alpha-D-glucopyranose (pH 8.5, 37°C, mutant enzyme H123A) [Carney 2011]; 3.8 mM-1 s-1 for dTDP-3-amino-3,6-dideoxy-alpha-D-glucopyranose (pH 8.5, 37°C, wild-type enzyme) [Carney 2011]
Function in Streptomyces fradiae: physiological function (the enzyme catalyzes the N,N-dimethylation step in the biosynthesis of mycaminose. Mycaminose is an aminohexose found in several macrolide antibiotics. The sugar contains a C-3 N,N-dimethylamino group which confers the biological activity of these unusual sugar) [Chen 2002]; physiological function (the enzyme is involved in biosynthesis of D-mycaminose. It is synthesized by the Gram-positive bacterium Streptomyces fradiae as a dTDP-linked sugar) [Carney 2011]; structure model of TylM1 with bound S-adenosyl-L-methionine and dTDP-phenol: Model of the Michaelis complex in stereo. The C-3' amino group is positioned to attack the methyl group of S-adenoyl-L-methionine. dTDP-mycaminose binding pocket structure, overview [Thoden 2014]; physiological function (enzyme TylM1 is a dimethyltransferase from Streptomyces fradiae involved in the production of dTDP-mycaminose) [Thoden 2014]; active site structures of WT TylM1 and the Tyr14 and Ser120 mutants, structure modeling, overview. Quantum mechanical calculations of the activation barrier energies of wild-type TylM1 and the Tyr14 mutants suggest that substitutions which abrogate hydrogen bonding with the AdoMet methyl group impair methyl transfer [Fick 2019]; physiological function (CH-O hydrogen bonding play roles in modulating the catalytic efficiency of TylM1) [Fick 2019]
Variants in Streptomyces fradiae: H123A (mutant protein retains catalytic activity, the kcat/Km is reduced to 1.8% compared to the wild-type enzyme) [Carney 2011]; H123N (mutant protein retains catalytic activity, the kcat/Km is reduced to 0.37% compared to the wild-type enzyme) [Carney 2011]; S120A (site-directed mutagenesis, the mutant exhibits a modest decrease in its catalytic efficiency compared to wild-type) [Fick 2019]; Y14F (site-directed mutagenesis, the mutation results in an approximately 30fold decrease in catalytic efficiency compared to wild-type) [Fick 2019]
Subunits in Streptomyces fradiae: homodimer (2 * 27000, SDS-PAGE) [Chen 2002]; homodimer (2 * 27427, calculated from sequence) [Chen 2002]; x * 27530, calculated from sequence [Gandecha 1997]
Molecular weight in Streptomyces fradiae: 27000 Da (2 * 27000, SDS-PAGE) [Chen 2002]; 27427 Da (2 * 27427, calculated from sequence) [Chen 2002]; 55200 Da (gel filtration) [Chen 2002]; 27530 Da (x * 27530, calculated from sequence) [Gandecha 1997]
pH optimum in Streptomyces fradiae: 7.5 (assay at) [Chen 2002]; 8.5 (assay at) [Carney 2011]
Temperature optimum in Streptomyces fradiae: 24 °C (assay at) [Chen 2002]; 37 °C (assay at) [Carney 2011, Fick 2019]
Stability in Streptomyces fradiae: concentrated TylM1 protein is stable and can endure repeated freeze/thaw cycles without losing noticeable activity [Chen 2002]; enzyme [Chen 2002]; inclusion of 0.1 mM S-adenosyl-L-methioninet in buffers is crucial to prevent TylM1 from precipitating during the purification [Chen 2002]; TylM1 is unstable at low concentrations, requiring the addition of bovine serum albumin (1 mg/mL) to the assay buffer during kinetic studies of the [Chen 2002]
Storage in Streptomyces fradiae: -80 °C concentrated TylM1 protein is stable for at least 2 years [Chen 2002]
Crystal structure in Streptomyces fradiae: hanging drop method of vapor diffusion method, high resolution X-ray structures of TylM1, one in which the enzyme contains bound SAM and dTDP-phenol and the second in which the protein is complexed with S-adenosyl-L-homocysteine and dTDP-3-amino-3,6-dideoxyglucose, its natural substrate. Combined, these two structures, solved to 1.35 A and 1.79 A resolution, respectively, show the orientations of SAM and the dTDP-linked sugar substrate within the active site region. Specifically, the C-30 amino group of the hexose is in the correct position for an in-line attack at the reactive methyl group of S-adenosyl-L-methionine. High-resolution X-ray models show that the observed perturbations in the kinetic constants of the mutant enzynes H123A and H123N are not due to major changes in their threedimensional folds. Most likely the proton on the C-3' amino group is transferred to one of the water molecules lining the active site pocket as catalysis proceeds [Carney 2011]; enzyme in complex with S-adenosyl-L-homocysteine and dTDP-3-N-methylamino-3,6-dideoxyglucose., X-ray diffraction structure determination and analysis at 1.6 A resolution [Thoden 2014]; purified enzyme TylM1 mutants Y14F, Y14pAF, and S120A in complex with SAH and dTDP-phenol, X-ray diffraction structure determination and analysis at 1.37-1.78 A resolution [Fick 2019]
Cloning in Streptomyces fradiae: expression in Escherichia coli. Heterologous expression of the tylM1 gene in the desVI deletion mutant of Streptomyces venezuelae. TylM1 is a competent substitute for DesVI [Chen 2002]; expression in Escherichia coli [Carney 2011, Gandecha 1997]
Purification in Streptomyces fradiae: inclusion of 0.1 mM AdoMet in buffers is crucial to prevent TylM1 from precipitating during the purification [Chen 2002]
Application in Streptomyces fradiae: medicine (the enzyme is involved in biosynthesis of D-mycaminose. D-Mycaminose is an unusual dideoxy sugar found attached to the antibiotic tylosin, a commonly used veterinarian therapeutic) [Carney 2011]
Names used in Streptomyces fradiae: TylM1 [Chen 2002, Carney 2011, Thoden 2014, Fick 2019]; deoxyamino sugar methyltransferase [Fick 2019]; N-methyltransferase [Fick 2019]

References:
[Chen 2002] Chen, H.; Yamase, H.; Murakami, K.; Chang, C.W.; Zhao, L.; Zhao, Z.; Liu, H.W. Expression, purification, and characterization of two N,N-dimethyltransferases, tylM1 and desVI, involved in the biosynthesis of mycaminose and desosamine (2002), Biochemistry, 41, 9165-9183.
[Carney 2011] Carney, A.E.; Holden, H.M. Molecular architecture of TylM1 from Streptomyces fradiae: an N,N-dimethyltransferase involved in the production of dTDP-D-mycaminose (2011), Biochemistry, 50, 780-787.
[Gandecha 1997] Gandecha, A.R.; Large, S.L.; Cundliffe, E. Analysis of four tylosin biosynthetic genes from the tylLM region of the Streptomyces fradiae genome (1997), Gene, 184, 197-203.
[Thoden 2014] Thoden, J.B.; Holden, H.M. Production of a novel N-monomethylated dideoxysugar (2014), Biochemistry, 53, 1105-1107.
[Fick 2019] Fick, R.J.; Horowitz, S.; McDole, B.G.; Clay, M.C.; Mehl, R.A.; Al-Hashimi, H.M.; Scheiner, S.; Trievel, R.C. Structural and functional characterization of sulfonium carbon-oxygen hydrogen bonding in the deoxyamino sugar methyltransferase TylM1 (2019), Biochemistry, 58, 2152-2159 .